TAK-020
Type: synthetic organic

Targets:
- Bruton tyrosine kinase [BTK] (inhibitor, inhibition; pIC50 8.7; human; PMID 34448571)
- LCK proto-oncogene, Src family tyrosine kinase [LCK] (inhibitor, inhibition; pIC50 6.0; human; PMID 34448571)
- SRC proto-oncogene, non-receptor tyrosine kinase [SRC] (inhibitor, inhibition; pIC50 6.2; human; PMID 34448571)